# hypothetical protein (PA5466)

Organism: Pseudomonas aeruginosa PAO1
Location: Cytoplasmic Membrane
General function: transmembrane transport